Reaction: 2,3-didehydroadipoyl-CoA:acetyl-CoA C-didehydroadipoyltransferase (double bond migration)
KEGG reaction R09839

[Equation]
3-Oxo-5,6-dehydrosuberyl-CoA + CoA <=> 5-Carboxy-2-pentenoyl-CoA + Acetyl-CoA

[Compounds]
- CoA (C00010, C21H36N7O16P3S)
- Acetyl-CoA (C00024, C23H38N7O17P3S)
- 5-Carboxy-2-pentenoyl-CoA (C14144, C27H42N7O19P3S)
- 3-Oxo-5,6-dehydrosuberyl-CoA (C19945, C29H44N7O20P3S)

[Substrate-product pairs]
- CoA / 5-Carboxy-2-pentenoyl-CoA (RC00004)
- Acetyl-CoA / 3-Oxo-5,6-dehydrosuberyl-CoA (RC00326)
- 5-Carboxy-2-pentenoyl-CoA / 3-Oxo-5,6-dehydrosuberyl-CoA (RC03003)

[Pathways]
- Phenylalanine metabolism (map00360)
- Metabolic pathways (map01100)
- Microbial metabolism in diverse environments (map01120)

[Modules]
- Phenylacetate degradation, phenylaxetate => acetyl-CoA/succinyl-CoA (M00878)

[Enzymes]
- 3-oxo-5,6-didehydrosuberyl-CoA thiolase (EC 2.3.1.223)

[Orthologs]
- 3-oxo-5,6-didehydrosuberyl-CoA/3-oxoadipyl-CoA thiolase (paaJ, K02615): E. coli paaJ
- 2-(1,2-epoxy-1,2-dihydrophenyl)acetyl-CoA isomerase (paaG, K15866): E. coli paaG

[Cross-references]
- RHEA: 34802
